Regulator: AGTR1 (angiotensin II receptor type 1)
Species: Homo sapiens
Database: CollecTRI2
Regulator class: other regulator or complex
Content: signed links from curated resources and from text mining of abstracts (ExTRI2); counts in brackets are statements of an increase or a decrease

Activated targets (1):
- PAX2 (paired box 2): SIGNOR (2 up, 0 down); PMID 15569307
